Organism: Pseudomonas aeruginosa (strain ATCC 15692 / DSM 22644 / CIP 104116 / JCM 14847 / LMG 12228 / 1C / PRS 101 / PAO1)

Sub-pathway: (S)-malate from fumarate
Step 1 of 1: Fumarate hydratase class II 1, gene fumC1 (PA0854), UniProt Q9I587, EC 4.2.1.2
  (S)-malate = fumarate + H2O [RHEA:12460]
  Location: Cytoplasm
  Evidence for the pathway: by sequence model
Step 1 of 1: Fumarate hydratase class II 2, gene fumC2 (PA4470), UniProt Q51404, EC 4.2.1.2
  (S)-malate = fumarate + H2O [RHEA:12460] PMID:8806672
  Location: Cytoplasm
  Evidence for the pathway: by sequence model

Sub-pathway: oxaloacetate from (S)-malate (quinone route)
Step 1 of 1: Probable malate:quinone oxidoreductase 1, gene mqo1 (PA3452), UniProt Q9HYF4, EC 1.1.5.4
  (S)-malate + a quinone = a quinol + oxaloacetate [RHEA:46012]
  Cofactors: FAD
  Evidence for the pathway: by sequence model
Step 1 of 1: Probable malate:quinone oxidoreductase 2, gene mqo2 (PA4640), UniProt Q9HVF1, EC 1.1.5.4
  (S)-malate + a quinone = a quinol + oxaloacetate [RHEA:46012]
  Cofactors: FAD
  Evidence for the pathway: by sequence model

Sub-pathway: isocitrate from oxaloacetate
Step 1 of 2: Citrate synthase, gene gltA (PA1580), UniProt P14165, EC 2.3.3.16
  oxaloacetate + acetyl-CoA + H2O = citrate + CoA + H(+) [RHEA:16845] PMID:2507528
  Regulation: Allosterically inhibited by NADH.
Step 2 of 2: Aconitate hydratase A, gene acnA (PA1562), UniProt Q9I3F5, EC 4.2.1.3, 4.2.1.99
  citrate = D-threo-isocitrate [RHEA:10336]
  (2S,3R)-3-hydroxybutane-1,2,3-tricarboxylate = 2-methyl-cis-aconitate + H2O [RHEA:17941]
  Cofactors: [4Fe-4S] cluster
  Evidence for the pathway: by similarity
Step 2 of 2: Aconitate hydratase B, gene acnB (PA1787), UniProt Q9I2V5, EC 4.2.1.3, 4.2.1.99
  citrate = D-threo-isocitrate [RHEA:10336]
  (2S,3R)-3-hydroxybutane-1,2,3-tricarboxylate = 2-methyl-cis-aconitate + H2O [RHEA:17941]
  Cofactors: [4Fe-4S] cluster
  Evidence for the pathway: by similarity

Sub-pathway: succinate from succinyl-CoA (ligase route)
Step 1 of 1: Succinate--CoA ligase [ADP-forming] subunit beta, gene sucC (PA1588), UniProt P53593, EC 6.2.1.5
  succinyl-CoA + ADP + phosphate => succinate + ATP + CoA [RHEA:17661] PMID:10671455
  succinyl-CoA + GDP + phosphate => GTP + succinate + CoA [RHEA:22120] PMID:10671455
  Cofactors: Mg(2+)
  Evidence for the pathway: by sequence model
Step 1 of 1: Succinate--CoA ligase [ADP-forming] subunit alpha, gene sucD (PA1589), UniProt Q51567, EC 6.2.1.5
  succinyl-CoA + ADP + phosphate => succinate + ATP + CoA [RHEA:17661] PMID:10671455
  succinyl-CoA + GDP + phosphate => GTP + succinate + CoA [RHEA:22120] PMID:10671455
  Evidence for the pathway: by sequence model

Pathway: tricarboxylic acid cycle (carbohydrate metabolism) in Pseudomonas aeruginosa (strain ATCC 15692 / DSM 22644 / CIP 104116 / JCM 14847 / LMG 12228 / 1C / PRS 101 / PAO1).
